Organism: Homo sapiens

Complexes listed under this subunit:
- [this subunit] x2 [PDB; PDB:4hk0]

Subunit: Q8N355